Diquat
Danio rerio, Comparative Toxicogenomics Database, MeSH D004178

Diquat results in increased expression of mRNA:
- cat (PMID 29100808)

Effects on cell and tissue processes:
- Diquat results in decreased aerobic respiration, in Embryo, Nonmammalian (PMID 29100808)
- Diquat results in decreased ATP biosynthetic process, in Embryo, Nonmammalian (PMID 29100808)
- Diquat results in increased locomotion involved in locomotory behavior (PMID 29100808)
